Relations of Homo sapiens MIR3646 in Comparative Toxicogenomics Database, through Pathway Commons

MIR3646 is affected by N-Nitrosopyrrolidine [PMID 32234424]; aflatoxin B1 [PMID 32234424]; benzo[a]pyrene [PMID 32234424]; paracetamol [PMID 25092309]; paraquat [PMID 25314302].